Organism: Bos taurus
Type: enzyme
General function: Involved in nucleic acid binding

Associated metabolites:
trans-Aconitic acid; Zinc

Protein: Muscleblind-like 2 (gene MBNL2, UniProt A1L584, BMDBP01714)